SynGO synapse annotation of Galphas
GO-CAM causal activity model. Organism: Drosophila melanogaster.
Rationale: Figure 3c: pre- and post-synaptic localization of Gsα (GNAS) at NMJs in Drosophila muscles 6 and 7. "Immunolocalization at the EM level revealed that the majority of Gsα immunoreactivity is associated with the subsynaptic reticulum (SSR), with substantially lower levels present in the presynaptic nerve terminal (Fig. 3C). At the EM level, Gsα immunoreactivity does not appear to be concentrated in one region of the synapse in either the pre- or postsynaptic cell, although in the SSR, Gsα appears to be mostly associated with the plasma membrane." "To further confirm the pre- and postsynaptic localization of Gsα at larval NMJs, we took advantage of UAS transgenes that direct the expression of HA-tagged forms of wild-type Gsα (Wolfgang et al., 1996). Restricted expression of tagged forms of Gsα, as mediated by either MHC82-GAL4 driver (muscle or postsynaptic) or the elav-GAL4 driver (neuron or presynaptic), followed by immunostaining of synapses with an antibody directed to the HA epitope, clearly demonstrated the complementary pre- and postsynaptic localization of Gsα (Figs. 3D and E).". Experimental description: M&M: "The dgsR60 null, dgsB19 hypomorphic mutation, Gs27 transgene, and flies containing UAS-wtGsα, UAS-wtGiα, and UAS-HA-tagged wtGsα constructs have been described" "For EM studies, larvae were dissected as described above and fixed on ice in periodate-lysine-paraformaldehyde for 1 h, washed in PBS, and quenched for 5 min in PBS with 0.05 M glycine (McLean and Nakane, 1974)." antibody: Polyclonal antibodies to Drosophila Gsα (1/500; Wolfgang et al., 1991)
Gene products: Galphas

Annotated activities:
1. activity of Galphas [electron microscopy, immunodetection assay: PMID 15063169]
   occurs in: presynapse (part of neuromuscular junction) [PMID 15063169]